Meperidinic acid
KEGG compound C22798
Also called: 1-Methyl-4-phenylpiperidine-4-carboxylic acid; Pethidine intermediate C

Properties
- Formula: C13H17NO2
- Exact mass: 219.1259
- Mol weight: 219.28

Classification
- Narcotics and psychotropics in Japan [br08308.html] > Narcotics by Cabinet Order Article 1 (163 substances)

Cross-references
- CAS: 3627-48-3
- PubChem: 497620153
